# rod shape-determining protein RodA protein (rodA, PA4002); also called mrdB

Organism: Pseudomonas aeruginosa PAO1
Location: Cytoplasmic Membrane
General function: cell wall biogenesis, regulation of cell shape, cell cycle

## Gene Ontology
Component: Gram-negative-bacterium-type cell wall; integral component of membrane
Process: cell wall biogenesis; regulation of cell shape; cell cycle